Reaction: alloxanthine + H2O2 = allopurinol + O2 + H2O
Mass and charge balanced.
Compounds:
- alloxanthine (MNXM1101260; chebi:28315), C5H4N4O2, charge 0, SMILES O=C1NC(=O)C2=C(NN=C2)N1
- H2O2 (MNXM732620; chebi:16240), H2O2, charge 0, SMILES [H]OO[H]
- allopurinol (MNXM726418; chebi:40279), C5H4N4O, charge 0, SMILES OC1=NC=NC2=C1C=NN2
- O2 (MNXM735438; chebi:15379), O2, charge 0, SMILES O=O
- H2O (WATER; mnx:WATER), H2O, charge 0, SMILES [H]O[H]

The same reaction in each source database:
- BiGG: Hydrogen peroxide + Oxypurinol = H2O H2O + O2 O2 + Allopurinol
- SABIO-RK: H2O + O2 + Allopurinol = H2O2 + Alloxanthine
- VMH: Water + O2 + allopurinol => Hydrogen peroxide + oxypurinol

Names: Oxidation of allopurinol to oxypurinol in hepatocytes; xanthine oxidase
EC numbers: 1.17.3.2 (xanthine oxidase)
Source identifiers: BiGG ALLOPOXDhep, SABIO-RK 11904, VMH ALLOPOXDhep
MetaNetX MNXR130901
